Candidate Homo sapiens genes, from OCR of the figure and alias matching: PC, PCSK7

Caption: Metabolism pathway networks. Different dotted boxes represent different metabolic pathways. The name of the pathway is in the blue box next to the dotted line frame. Metabolite name with red bold represents the differential metabolites which were identified.
Paper: Metabolomics Analysis of Laparoscopic Surgery Combined with Wuda Granule to Promote Rapid Recovery of Patients with Colorectal Cancer Using UPLC/Q-TOF-MS/MS. Tao Wang, et al. Evid Based Complement Alternat Med. 2020;2020:5068268. PMC7040410, Figure 8
Pathway figure: Metabolism pathway networks
